putrescine degradation IV

Organism: Arabidopsis thaliana
Source: AraCyc PMN 17

Steps:
1. dioxygen + H2O + putrescine => ammonium + hydrogen peroxide + 4-aminobutanal (EC 1.4.3.10; PUTRESCINE-OXIDASE-RXN)
   enzyme: putrescine oxidase, encoded by ATAO1 (AT4G14940); inhibited by semicarbazide (irreversible); evidence: PMID 9681017. Note: This protein was shown to catalyse the oxidation of a number of diamine and polyamine substrates in the presence of dioxygen, leading to the release of H2O2. The enzyme was expressed in an insect cells heterologous system. Cell extracts were used as assay source. The enzyme was not purified and no enzymatic information is currently available.
2. 4-aminobutanal <=> 1-pyrroline + H2O (EC 2.6.1.82; RXN-6423; spontaneous)
3. 4-aminobutanal + NAD+ + H2O => 4-aminobutanoate + NADH + 2 H+ (EC 1.2.1.19; AMINOBUTDEHYDROG-RXN)
   enzyme: aminobutyraldehyde dehydrogenase, encoded by AT1G74920
   enzyme: 4-aminobutyraldehyde dehydrogenase, encoded by ALDH10A9 (AT3G48170); located in peroxisome; evidence: PMID 21053011. Note: ALDH10A9 encodes a protein that can function as a betaine aldehyde dehydrogenase and an aminoaldehyde dehydrogenase in vitro [PMID 21053011]. The C-terminal amino acids of this protein direct GFP to the peroxisome suggesting that ALDH10A9 accumulates in this organelle. ALDH10A9 transcript levels rise in response to ABA, NaCl, chilling, methyl viologen, and dehydration stress. The enzyme can catalyze the formation of 3-aminopropanal in vitro, but there are still questions about whether Arabidopsis thaliana makes this protective compound under natural conditions [PMID 21053011]. ALDH10A9 may be involved in oxidizing aminoaldehydes formed through polyamine metabolism. in planta [PMID 21053011].
   follows step 1

Genes (3): AO1, ALDH10A8, ALDH10A9

Identifier: PWY-2
Pathway class: Putrescine Degradation
References: PMID 9681017, 8223591

Summary:
Supporting evidence for this pathway in Arabidopsis thaliana col: Enzyme(s) that catalyzes one or more of the key reactions in this pathway were predicted in Arabidopsis thaliana col. Summary from MetaCyc: General Backround Polyamines (the most common of which are putrescine, spermidine and spermine), a group of positively charged small molecules present in virtually all living organisms, have been implicated in many biological processes, including binding to nucleic acids, stabilizing membranes, and stimulating several enzymes [PMID 4873311, 3157043, 2185470, 1409623]. Although polyamines are clearly necessary for optimal cell growth, a surplus of polyamines can cause inhibition of growth and protein synthesis [PMID 8223591], and thus a balance is desired between the production and breakdown of polyamines. Several metabolic pathways for the degradation of putrescine are known. About This Pathway The unique feature of this variation is the enzyme catalyzing the first step, putrescine oxidase. While similar pathways in other bacteria utilize an aminotransferase for the oxidation of putrescine to 4-aminobutanal, Kocuria rosea posseses a putrescine oxidase, catalyzing a hydrogen peroxide generating reaction similar to other diamine oxidases. However, this enzyme differs strikingly from animal and plant diamine oxidases in both its substrates and inhibitor specificities [PMID 4341347]. The original literature focused on putrescine oxidase rather than the putrescine degradation pathway of Kocuria rosea, and as a result, the downstream steps are not known. The enzyme was shown to generate 1-pyrroline in vitro. This compound is spontaneously formed from 4-aminobutanal, which is assumed to be the real product of this enzyme. The fate of 4-aminobutanal, though, is unclear. It is likely that Kocuria rosea, like most other bacteria, posseses a 4-aminobutyraldehyde dehydrogenase that can convert it to 4-aminobutanoate, but there is no data to support it.
